ALOX5: pathway-derived functional interactions
Reactome functional interaction network. Organism: Homo sapiens.

ALOX5 is acted on by [catalysis] MAPKAPK2.
ALOX5 is acted on by [expression control] EGR1, SP1.
ALOX5 is functionally linked, without direction, to [same complex] ALOX5AP, LTC4S.